# O86-antigen biosynthesis alpha-1,3-galactosyltransferase
KEGG ortholog K21368
Symbol: wbnI
EC: 2.4.1.309

Pathways
* O-Antigen repeat unit biosynthesis (map00542)

Functional classification
* KEGG Orthology (KO) > Brite Hierarchies > Protein families: metabolism > Lipopolysaccharide biosynthesis proteins
* Enzymes > 2. Transferases > 2.4  Glycosyltransferases > 2.4.1  Hexosyltransferases > 2.4.1.309  UDP-Gal:alpha-L-Fuc-1,2-beta-Gal-1,3-alpha-GalNAc-1,3-alpha-GalNAc-diphosphoundecaprenol alpha-1,3-galactosyltransferase
* Lipopolysaccharide biosynthesis proteins > O-antigen repeat unit

Cross-references
* CAZy: GT6

References
* Yi W et al. Escherichia coli O86 O-antigen biosynthetic gene cluster and stepwise enzymatic synthesis of human blood group B antigen tetrasaccharide. J Am Chem Soc 127:2040-1 (2005) doi:10.1021/ja045021y
